L-alanine degradation I

Organism: Escherichia coli K-12 MG1655
Source: EcoCyc 27.1

Reactions in order:
1. L-alanine <=> D-alanine (EC 5.1.1.10, 5.1.1.1; ALARACECAT-RXN)
   enzyme: alanine racemase, encoded by alr (b4053); cofactors: pyridoxal 5'-phosphate; inhibited by D-cycloserine; Km L-alanine 870 µM, L-serine 25000 µM, D-serine 1400 µM, L-alanine 17000 µM, D-alanine 6900 µM, D-alanine 311 µM, L-alanine 1008 µM; kcat L-alanine 55 /s, D-alanine 5.78333 /s, L-alanine 53.9833 /s; evidence: experimental, PMID 12715876, 16243272, 18434499, 20971724, 27474741. Note: Purification of alanine racemase was first reported from E. coli W [PMID 4555420]. The ki for D-cycloserine is 650 µM, and the ki for L-cycloserine is 2.1mM [PMID 4555420].  Unpurified alanine racemase activity was assayed by [PMID 4552992, 4262303].   Kinetic parameters for an overexpressed and purified alanine racemase have been reported by [PMID 15796715]; however, the authors unfortunately did not report whether the cloned enzyme was Alr or DadX.  The equilibrium constant (L-ala/D-ala) is 0.8 [PMID 16243272].
   enzyme: alanine racemase, encoded by dadX (b1190); cofactors: pyridoxal 5'-phosphate; inhibited by D-cycloserine (competitive), 2-chloro-L-alanine, glycyl-glycine, L-cycloserine (competitive), glycine; evidence: experimental, PMID 1527514. Note: Purification of the enzyme was first reported from E. coli W [PMID 4555420]. The ki for D-cycloserine is 650 µM, and the ki for L-cycloserine is 2.1mM [PMID 4555420].  Unpurified alanine racemase activity was assayed by [PMID 4552992, 4262303].   Kinetic parameters for an overexpressed and purified alanine racemase have been reported by [PMID 15796715]; however, the authors unfortunately did not report whether the cloned enzyme was Alr or DadX.
   enzyme: alanine racemase, encoded by malY (b1622); cofactors: pyridoxal 5'-phosphate; Km L-alanine 453000 µM; kcat L-alanine 1.71667 /s; evidence: experimental, PMID 29592871. Note: In addition to alanine, the enzyme showed some racemase activity towards Ser, Gln, Asn, Met, Leu, Phe, His, Arg, Lys, Tyr, Aba, and Hse, and no activity towards Glu, Asp, Thr, Val, Ile, Trp and Orn [PMID 29592871].  The equilibrium constant for the alanine racemase reaction is 0.95 [PMID 29592871].
   enzyme: alanine racemase, encoded by metC (b3008); cofactors: pyridoxal 5'-phosphate; Km D-serine 96800 µM, L-serine 2100 µM, D-alanine 13600 µM, L-alanine 51000 µM, L-alanine 5900 µM; kcat D-serine 2.40667 /s, L-serine 0.0516667 /s, D-alanine 12.1167 /s, L-alanine 3.3 /s, L-alanine 5.88333 /s; evidence: experimental, PMID 29592871, 27474741. Note: In addition to alanine, the enzyme showed some racemase activity towards Ser, Glu, Gln, Asp, Asn, Met, Phe, His, Arg, Lys, Tyr, Aba, and Hse, and no activity towards Thr, Val, Leu, Ile, Trp and Orn [PMID 29592871].  The equilibrium constant for the alanine racemase reaction is 1.12 [PMID 29592871].
2. an electron-transfer-related quinone + H2O [in] + D-alanine [in] => an electron-transfer-related quinol + ammonium [in] + pyruvate [in] (EC 1.4.5; DALADEHYDROG-RXN; location: inner membrane (sensu Gram-negative Bacteria))
   enzyme: D-alanine:quinone oxidoreductase (deaminating), encoded by dadA (b1189); cofactors: FAD; Km D-alanine 30000 µM; evidence: experimental, PMID 6131836, 4571807, 13292, 6113535, 6133564. Note: Purification of the enzyme was first reported from E. coli B [PMID 6102989, 6118175, 6128026].  The solubilized enzyme has a pH optimum of 7.9 [PMID 6131836].

Genes (5): alr, dadX, malY, metC, dadA

Identifier: ALADEG-PWY
Pathway class: Alanine Degradation
Linked pathways: D-alanine -> D-alanine:proton symporter; L-alanine -> L-alanine:proton symporter; pyruvate -> glycolysis I (from glucose 6-phosphate)
Evidence: experimental
References: PMID 1091641, 13292, 34751128

Summary:
E. coli can utilize L- and D-alanine as the sole source of carbon, nitrogen and energy [PMID 13292].

Through this single pathway, either L- or D-alanine can be degraded to pyruvate, which enters central metabolism and thereby can serve as a total source of carbon and energy. This pathway is unique among those through which L-amino acids are degraded, in that the L form must first be converted to the D form. This first step of the pathway, which can be catalyzed by either of several racemases, also serves an essential role in biosynthesis because its product, D-alanine, is an essential component of cell wall peptidoglycan (murein). 

The role of the alr-encoded racemase is predominately biosynthetic: it is produced constitutively in small amounts. The role of the dadX-encoded racemase is degradative: it is induced to high levels by alanine and is subject to catabolite repression. Overexpression of metC can suppress alanine racemase deficiency in an alr dadX double mutant. The malY gene product also has low alanine racemase activity in vitro.

Alanine metabolism is spatially organized within biofilms. E. coli was shown to specifically express DadX and DadA within the oxic nutrient-deprived region at mid-height of spatially structured biofilms, thereby enabling utilization of alanine as a carbon and nitrogen source in that region [PMID 34751128].
